# PPARGC1A-THRB complex

Organism: Homo sapiens
Source: CORUM
Cell line: HeLa cells
Purification: two hybrid; gst pull down
Reference: PMID 11751919

An intact LXXLL motif present in PPARGC1A is required for the ligand-dependent component of PPARGC1A coactivation of thyroid hormone receptor beta (THRB).

Subunits (2):
- THRB (thyroid hormone receptor beta): Thyroid hormone receptor beta
- PPARGC1A (PPARG coactivator 1 alpha): Peroxisome proliferator-activated receptor gamma coactivator 1-alpha

Synonyms: PGC1-THRB complex
Functions: nucleus; positive regulation of DNA-templated transcription; cellular response to thyroid hormone stimulus
Drugs: Using luciferase reporter gene experiments in HeLa cells and CV-1 cells, it was shown that liothyronine (T3) enhances the transactivation activity of the PPARGC1A-THRB complex (PMID: 11751919).
